MNXR147352: N-acylsphingosine galactosyltransferase

Reaction: UDP + Galactosylceramide = N-Acylsphingosine + UDP-D-galactose
Not balanced or not checked.
Compounds:
- UDP (MNXM1102130; keggG:G10619)
- Galactosylceramide (MNXM728865; keggG:G11121)
- N-Acylsphingosine (MNXM1105908; keggC:C00195), C19H36NO3*, charge 0, SMILES [*]C(=O)N[C@@H](CO)[C@H](O)/C=C/CCCCCCCCCCCCC
- UDP-D-galactose (MNXM741191; keggG:G10609)
EC numbers: 2.4.1.47 (N-acylsphingosine galactosyltransferase)

The same reaction in each source database:
- KEGG R06277: UDP-D-galactose + N-Acylsphingosine <=> UDP + Galactosylceramide
